Organism: Herpetosiphon aurantiacus (strain ATCC 23779 / DSM 785 / 114-95)

Sub-pathway: CO(2) and NH(3) from urea (urease route)
Step 1 of 1: Urease subunit gamma, gene ureA (Haur_2454), UniProt A9AZE8, EC 3.5.1.5
  urea + 2 H2O + H(+) = hydrogencarbonate + 2 NH4(+) [RHEA:20557]
  Location: Cytoplasm
  Evidence for the pathway: by sequence model
Step 1 of 1: Urease subunit beta, gene ureB (Haur_2453), UniProt A9AZE7, EC 3.5.1.5
  urea + 2 H2O + H(+) = hydrogencarbonate + 2 NH4(+) [RHEA:20557]
  Location: Cytoplasm
  Evidence for the pathway: by sequence model
Step 1 of 1: Urease subunit alpha, gene ureC (Haur_2452), UniProt A9AZE6, EC 3.5.1.5
  urea + 2 H2O + H(+) = hydrogencarbonate + 2 NH4(+) [RHEA:20557]
  Cofactors: Ni cation
  Location: Cytoplasm
  Evidence for the pathway: by sequence model

Pathway: urea degradation (nitrogen metabolism) in Herpetosiphon aurantiacus (strain ATCC 23779 / DSM 785 / 114-95).
